# Fur family transcriptional regulator, peroxide stress response regulator
KEGG ortholog K09825
Symbol: perR

Functional classification:
  KEGG Orthology (KO) > Brite Hierarchies > Protein families: genetic information processing > Transcription factors
  Transcription factors > Prokaryotic type > Helix-turn-helix > Fur family

Genes in model organisms:
  Bacillus subtilis subsp. subtilis 168: perR
  Synechocystis sp. PCC 6803: slr1738

Cross-references:
  COG: COG0735

References:
  Horsburgh MJ et al. MntR modulates expression of the PerR regulon and superoxide resistance in Staphylococcus aureus through control of manganese uptake. Mol Microbiol 44:1269-86 (2002) PMID:12028379
